# ylaC to ylaD operon

Organism: Bacillus subtilis 168
Source: SubtiWiki

Genes in order:
1. ylaC (BSU_14730): RNA polymerase ECF-type sigma factor YlaC
2. ylaD (BSU_14740): anti-Sigma (YlaC)

Sigma factor: sigA, ylaC
Activated by: spx
